Pathway: glycerophospholipid metabolism
Organism: Deinococcus radiodurans (strain ATCC 13939 / DSM 20539 / JCM 16871 / CCUG 27074 / LMG 4051 / NBRC 15346 / NCIMB 9279 / VKM B-1422 / R1)

Class: Membrane lipid metabolism

Member: Glycerol-3-phosphate dehydrogenase [NAD(P)+], gene gpsA (DR_2621), UniProt Q9RR76, EC 1.1.1.94
  dihydroxyacetone phosphate + NADH + H(+) => sn-glycerol 3-phosphate + NAD(+) [RHEA:11092]
  dihydroxyacetone phosphate + NADPH + H(+) => sn-glycerol 3-phosphate + NADP(+) [RHEA:11096]
  Location: Cytoplasm
  Evidence for the pathway: by sequence model
